# Metachromatic Leukodystrophy (MLD) (SMP0000347, PW000203)

Organism: Homo sapiens
Category: Metabolite Pathway / Disease

## Description
Metachromatic leukodystrophy also known as MLD, is a rare inborn error of metabolism (IEM) which arises from a defective gene called ARSA. The ARSA gene which codes for arylsulfatase. An improperly function arylsulfatase enzyme can lead to the build up of 3-O-sulfogalactosylceramide in urine, neural and non neural tissues like kidney and gallbladder. MLD like many conditions comes in a slew of different shapes and sizes. The most common these is known as the late infantile form. This form affects children after their first year of age and manifests itself with children having difficulty walking. Of the many other symptoms which present themselves some of them include developmental delays, muscle weakness, rigidity and wasting, convulsions, and dementia, just to name a few. In extreme cases a comatose state may arise in affected children and without treatment, the majority of those affected by late infantile MLD will perish by/or before the age of 5. Another form of MLD is juvenile MLD. Characterized by an age of onset between 3 and 10. It is typically discovered when affected children start to show detiorating school performance, and mental faculties, as well as with the onset of dementia. Progression is slower though very much the same as in the former form of MLD discussed above. Most individuals die 10 to 15 years after the first symptoms manifest. The final form of MLD is adult onset MLD. Defined as occurring after the age of 16 and characterized by progressive dementia or by some psychiatric disorder. The progression of this form is the slowest of the three, and affected individuals may survive a decade or more.

## Steps
1. Palmityl-CoA + L-Serine => 3-Dehydrosphinganine + Carbon dioxide; catalyst: Serine palmitoyltransferase 1 (SPTLC2, SPTLC1); EC 2.3.1.50; in Cytosol
2. Dihydroceramide => Sphinganine; catalyst: Alkaline ceramidase 3 (ACER3); EC 3.5.1.-; in Cytosol
3. Sphinganine + NADPH => 3-Dehydrosphinganine + NADP; catalyst: 3-ketodihydrosphingosine reductase (KDSR); EC 1.1.1.102; in Cytosol
4. Sphinganine + Adenosine triphosphate => Adenosine diphosphate + Sphinganine 1-phosphate; catalyst: Sphingosine kinase 2 (SPHK2); EC 2.7.1.91; in Cytosol
5. Sphinganine 1-phosphate + Adenosine diphosphate => Adenosine triphosphate + Sphinganine; catalyst: Sphingosine-1-phosphate phosphatase 2 (SGPP2); EC 3.1.3.-; in Endoplasmic Reticulum
6. Sphinganine 1-phosphate + Water => Phosphate + Sphinganine; catalyst: Lipid phosphate phosphohydrolase 1 (PLPP1); EC 3.1.3.4; in Cell Membrane
7. Sphinganine 1-phosphate => Palmitaldehyde + O-Phosphoethanolamine; catalyst: Sphingosine-1-phosphate lyase 1 (SGPL1); EC 4.1.2.27; in Endoplasmic Reticulum Membrane
8. Dihydroceramide => Ceramide (d18:1/18:0); catalyst: Sphingolipid delta(4)-desaturase/C4-hydroxylase DES2 (DEGS2); in Endoplasmic Reticulum Membrane
9. Adenosine triphosphate + Ceramide (d18:1/18:0) => Adenosine diphosphate + CerP(d18:1/18:0); catalyst: Ceramide kinase (CERK); EC 2.7.1.138; in Cell Membrane
10. CerP(d18:1/18:0) + Water => Phosphate + Ceramide (d18:1/18:0); catalyst: Lipid phosphate phosphohydrolase 1 (PLPP1); EC 3.1.3.4; in Cell Membrane
11. Water + Ceramide (d18:1/18:0) => Sphingosine; catalyst: Alkaline ceramidase 1 (ACER1); EC 3.5.1.23; in Endoplasmic Reticulum Membrane
12. Phosphate + Sphingosine => Sphingosine 1-phosphate + Water; catalyst: Lipid phosphate phosphohydrolase 1 (PLPP1); EC 3.1.3.4; in Cell Membrane
13. Sphingosine 1-phosphate + Adenosine diphosphate => Sphingosine + Adenosine triphosphate; catalyst: Sphingosine-1-phosphate phosphatase 2 (SGPP2); EC 3.1.3.-; in Endoplasmic Reticulum Membrane
14. Sphingosine + Adenosine triphosphate => Sphingosine 1-phosphate + Adenosine diphosphate; catalyst: Sphingosine kinase 2 (SPHK2); EC 2.7.1.91; in Endoplasmic Reticulum Membrane
15. Sphingosine 1-phosphate => Palmitaldehyde + O-Phosphoethanolamine; catalyst: Sphingosine-1-phosphate lyase 1 (SGPL1); EC 4.1.2.27; in Endoplasmic Reticulum Membrane
16. Ceramide (d18:1/18:0) + Uridine diphosphate glucose => Glucosylceramide (d18:1/18:0) + Uridine 5'-diphosphate; catalyst: Ceramide glucosyltransferase (UGCG); EC 2.4.1.80; in Endoplasmic Reticulum Membrane
17. Water + Glucosylceramide (d18:1/18:0) => D-Glucose + Ceramide (d18:1/18:0); catalyst: Glucosylceramidase (GBA1); EC 3.2.1.45; in Lysosome
18. Ceramide (d18:1/18:0) => Galactosylceramide (d18:1/18:0); catalyst: 2-hydroxyacylsphingosine 1-beta-galactosyltransferase (UGT8); EC 2.4.1.45; in Endoplasmic Reticulum Membrane
19. Galactosylceramide (d18:1/18:0) => Ceramide (d18:1/18:0); catalyst: Galactocerebrosidase (GALC); EC 3.2.1.46; in Lysosome
20. Ceramide (d18:1/18:0) + PC(15:0/18:2(9Z,12Z)) => SM(d18:1/18:0) + Galactosylglycerol; catalyst: Phosphatidylcholine:ceramide cholinephosphotransferase 1 (SGMS1); EC 2.7.8.27; in Golgi apparatus
21. Water + SM(d18:1/18:0) => Ceramide (d18:1/18:0) + Phosphorylcholine; catalyst: Ectonucleotide pyrophosphatase/phosphodiesterase family member 7 (ENPP7); EC 3.1.4.12; in Golgi apparatus
22. Ceramide (d18:1/18:0) => CerP(d18:1/18:0); catalyst: Sphingosine-1-phosphate phosphatase 2 (SGPP2); EC 3.1.3.-; in Endoplasmic Reticulum Membrane
23. Galactosylceramide (d18:1/18:0) => N-Acetylneuraminyl-galactosylceramide (d18:1/18:0); catalyst: Sialidase-3 (NEU3); EC 3.2.1.18; in Endoplasmic Reticulum
24. Phosphoadenosine phosphosulfate + Galactosylceramide (d18:1/18:0) => 3-O-Sulfogalactosylceramide (d18:1/18:0) + Adenosine 3',5'-diphosphate; catalyst: Galactosylceramide sulfotransferase (GAL3ST1); EC 2.8.2.11; in Golgi apparatus
25. Water + 3-O-Sulfogalactosylceramide (d18:1/18:0) => Galactosylceramide (d18:1/18:0) + Sulfate; catalyst: Arylsulfatase A (ARSA); EC 3.1.6.8; in Lysosome
26. Glucosylceramide (d18:1/18:0) + Uridine diphosphate glucose => Uridine 5'-diphosphate + Lactosylceramide (d18:1/18:0); catalyst: Beta-1,4-galactosyltransferase 6 (B4GALT6); in Golgi apparatus
27. Lactosylceramide (d18:1/18:0) => Glucosylceramide (d18:1/18:0); catalyst: Beta-galactosidase (GLB1); EC 3.2.1.23; in Cytosol
28. Galabiosylceramide (d18:1/18:0) + Phosphoadenosine phosphosulfate => Galabiosylceramide sulfate (d18:1/18:0) + Adenosine 3',5'-diphosphate; catalyst: Galactosylceramide sulfotransferase (GAL3ST1); EC 2.8.2.11; in Golgi apparatus
29. Galabiosylceramide (d18:1/18:0) => Galactosylceramide (d18:1/18:0) + D-Galactose; catalyst: Alpha-galactosidase A (GLA); EC 3.2.1.22; in Lysosome

## Linked pathways
Glycine and Serine Metabolism (SMP0000004) via L-Serine

## Proteins
Lipid phosphate phosphohydrolase 1 (PLPP1, O14494); Galactocerebrosidase (GALC, P54803); Arylsulfatase A (ARSA, P15289); Sialidase-3 (NEU3, Q9UQ49); Galactosylceramide sulfotransferase (GAL3ST1, Q99999); Ceramide glucosyltransferase (UGCG, Q16739); Glucosylceramidase (GBA1, P04062); Alpha-galactosidase A (GLA, P06280); Sphingosine-1-phosphate lyase 1 (SGPL1, O95470); Beta-1,4-galactosyltransferase 6 (B4GALT6, Q9UBX8); Alkaline ceramidase 3 (ACER3, Q9NUN7); Sphingolipid delta(4)-desaturase/C4-hydroxylase DES2 (DEGS2, Q6QHC5); Ceramide kinase (CERK, Q8TCT0); Serine palmitoyltransferase 1 (SPTLC1, O15269); Serine palmitoyltransferase 2 (SPTLC2, O15270); Alkaline ceramidase 1 (ACER1, Q8TDN7); Phosphatidylcholine:ceramide cholinephosphotransferase 1 (SGMS1, Q86VZ5); 3-ketodihydrosphingosine reductase (KDSR, Q06136); Sphingosine kinase 2 (SPHK2, Q9NRA0); Ectonucleotide pyrophosphatase/phosphodiesterase family member 7 (ENPP7, Q6UWV6); Beta-galactosidase (GLB1, P16278); 2-hydroxyacylsphingosine 1-beta-galactosyltransferase (UGT8, Q16880); Sphingosine-1-phosphate phosphatase 2 (SGPP2, Q8IWX5)

## Metabolites
3-Dehydrosphinganine; 3-O-Sulfogalactosylceramide (d18:1/18:0); Adenosine 3',5'-diphosphate; Adenosine diphosphate; Adenosine triphosphate; Carbon dioxide; CerP(d18:1/18:0); Ceramide (d18:1/18:0); D-Galactose; D-Glucose; Dihydroceramide; Galabiosylceramide (d18:1/18:0); Galabiosylceramide sulfate (d18:1/18:0); Galactosylceramide (d18:1/18:0); Galactosylglycerol; Glucosylceramide (d18:1/18:0); L-Serine; Lactosylceramide (d18:1/18:0); N-Acetylneuraminyl-galactosylceramide (d18:1/18:0); NADP; NADPH; O-Phosphoethanolamine; PC(15:0/18:2(9Z,12Z)); Palmitaldehyde; Palmityl-CoA; Phosphate; Phosphoadenosine phosphosulfate; Phosphorylcholine; SM(d18:1/18:0); Sphinganine; Sphinganine 1-phosphate; Sphingosine; Sphingosine 1-phosphate; Sulfate; Uridine 5'-diphosphate; Uridine diphosphate glucose; Water

## References
PMID 5642751, PMID 9888390, PMID 18786133, PMID 208495, PMID 20571983, PMID 20920666, PMID 9363775, PMID 9628581, PMID 11242114, PMID 23629659, PMID 15037712, PMID 8417785